Organism: Mus musculus

Receptors in cell-cell communication lists:
1. F3 (Tissue factor): listed by Baccin 2020, Cain 2020, CellTalkDB, ConnectomeDB2025, LIANA mouse consensus, NicheNet v1, Skelly 2018; inferred from the human pair; secreted ligand; curators' verdict: not expressed; PMID 31412737, 9925787, 12787023
2. A0A0R4J088: listed by OmniPath ligrecextra; stimulation; PMID 12787023, 8598903, 15664864, 8940045, 17145710, 25241761, 26694616, 9414278, 16621549, 9925787, 16289811, 20045964, 12954057, 15504346, 16460932, 17456045, 16125385, 15913999, 16510984, 16412633, 31801825, 15607748, 16487703, 15629154, 15522303, 18640965, 16757484, 17505107
3. F2rl1 (Proteinase-activated receptor 2): listed by CellTalkDB; PMID 22019885

Ligand: F7
Protein name: Coagulation factor VII